# (LAraf)3 (Xyl)5
KEGG glycan G01682

Properties
* Mass: 1074.9
* Composition: (LAraf)3 (Xyl)5

Cross-references
* CCSD
* :
* 19944
* 30186
* 30199
* GlyTouCan:
* G09423EM
* JCGGDB:
* JCGG-STR027566
